Reaction: (R)-2,3-dihydroxypropane-1-sulfonate:NAD+ 3-oxidoreductase
KEGG reaction R09545

Equation
(R)-2,3-Dihydroxypropane-1-sulfonate + 2 NAD+ + H2O <=> (2R)-3-Sulfolactate + 2 NADH + 2 H+

Compounds
- H2O (C00001, H2O)
- NAD+ (C00003, C21H28N7O14P2)
- NADH (C00004, C21H29N7O14P2)
- H+ (C00080, H)
- (2R)-3-Sulfolactate (C11537, C3H6O6S)
- (R)-2,3-Dihydroxypropane-1-sulfonate (C19675, C3H8O5S)

Substrate-product pairs
- NAD+ / NADH (RC00001)
- (2R)-3-Sulfolactate / (R)-2,3-Dihydroxypropane-1-sulfonate (RC00463)

Pathways
- Sulfoquinovose metabolism (map00566)
- Metabolic pathways (map01100)

Enzymes
- sulfopropanediol 3-dehydrogenase (EC 1.1.1.308)

Orthologs
- sulfopropanediol 3-dehydrogenase (hpsN, K15509)

Cross-references
- RHEA: 28077
